Gln-tRNA(Gln) (cpd12060) in ModelSEED biochemistry

formula C25H36N7O18P2R2, charge -1, mass 380.0

Synonyms: Glutaminyl-tRNA; Glutaminyl-tRNA(Gln); L-Glutaminyl-tRNA(Gln); L-glutaminyl-tRNA(Gln)

KEGG C02282; BiGG glntrna

Formed in:
- ATP + L-Glutamine + tRNA(Gln) <=> PPi + AMP + H+ + Gln-tRNA(Gln) (rxn06437, EC 6.1.1.18)
- H2O + ATP + L-Glutamine + Glu-tRNA(Gln) <=> ADP + Phosphate + L-Glutamate + H+ + Gln-tRNA(Gln) (rxn10534, EC 6.3.5.7)
- H2O + ATP + L-Glutamine + L-Glutamyl-tRNA-Glu <=> ADP + Phosphate + L-Glutamate + H+ + Gln-tRNA(Gln) (rxn12662)
- ATP + L-Glutamine <=> PPi + AMP + Gln-tRNA(Gln) (rxn12982)
- NH3 + 5-phosphooxy-L-glutamyl-tRNA(Gln) <=> Phosphate + H+ + Gln-tRNA(Gln) (rxn54373)
Consumed in:
- ADP + Phosphate + L-Glutamate + Gln-tRNA(Gln) <=> ATP + L-Glutamine + Glu-tRNA(Gln) (rxn06520, EC 6.3.5.7)
- 4.2 ATP + 0.05 L-Lysyl-tRNA + 0.13 L-Alanyl-tRNA + 0.07 L-Leucyl-tRNA + 0.03 L-Arginyl-tRNA + 0.04 Gln-tRNA(Gln) + 0.2 Glycyl-tRNA(Gly) + 0.02 L-Methionyl-tRNA + 0.04 L-Seryl-tRNA(Ser) + 0.08 L-Valyl-tRNA(Val) + 0.04 L-Prolyl-tRNA(Pro) + 0.02 L-Tyrosyl-tRNA(Tyr) + 0.04 L-Aspartyl-tRNA(Asp) + 0.04 L-Glutamyl-tRNA-Glu + 0.01 L-Histidyl-tRNA(His) + 0.05 L-Threonyl-tRNA(Thr) + 0.02 L-Cysteinyl-tRNA(Cys) + 0.05 L-Isoleucyl-tRNA(Ile) + 0.04 Asn-tRNA(Asn) + 0.02 L-Phenylalanyl-tRNA(Phe) + 0.01 L-Tryptophanyl-tRNA(Trp) <=> 4.2 ADP + 4.2 Phosphate + 0.0988 Protein + 0.02 tRNA(Tyr) + 0.13 tRNA(Ala) + 0.03 tRNA(Arg) + 0.04 tRNA(Asn) + 0.04 tRNA(Asp) + 0.02 tRNA(Cys) + 0.04 tRNA(Gln) + 0.04 tRNA-Glu + 0.2 tRNA(Gly) + 0.01 tRNA(His) + 0.05 tRNA(Ile) + 0.07 tRNA(Leu) + 0.05 tRNA(Lys) + 0.02 tRNA(Met) + 0.02 tRNA(Phe) + 0.04 tRNA(Pro) + 0.04 tRNA(Ser) + 0.05 tRNA(Thr) + 0.01 tRNA(Trp) + 0.08 tRNA(Val) (rxn12192)
- 19974 H2O + 19944 GTP + 1083 L-Alanyl-tRNA + 777 L-Leucyl-tRNA + 449 L-Arginyl-tRNA + 524 Gln-tRNA(Gln) + 934 Glycyl-tRNA(Gly) + 257 L-Methionyl-tRNA + 598 L-Seryl-tRNA(Ser) + 596 L-Valyl-tRNA(Val) + 436 L-Prolyl-tRNA(Pro) + 253 L-Tyrosyl-tRNA(Tyr) + 660 L-Aspartyl-tRNA(Asp) + 612 L-Glutamyl-tRNA-Glu + 177 L-Histidyl-tRNA(His) + 566 L-Threonyl-tRNA(Thr) + 107 L-Cysteinyl-tRNA(Cys) + 506 L-Isoleucyl-tRNA(Ile) + 507 Asn-tRNA(Asn) + 330 L-Phenylalanyl-tRNA(Phe) + 125 L-Tryptophanyl-tRNA(Trp) + 505 L-Lysine-tRNA (Lys) <=> 19944 Phosphate + 19944 GDP + 28346 H+ + 253 tRNA(Tyr) + 1083 tRNA(Ala) + 449 tRNA(Arg) + 507 tRNA(Asn) + 660 tRNA(Asp) + 107 tRNA(Cys) + 524 tRNA(Gln) + 612 tRNA-Glu + 934 tRNA(Gly) + 177 tRNA(His) + 506 tRNA(Ile) + 777 tRNA(Leu) + 505 tRNA(Lys) + 257 tRNA(Met) + 330 tRNA(Phe) + 436 tRNA(Pro) + 598 tRNA(Ser) + 566 tRNA(Thr) + 125 tRNA(Trp) + 596 tRNA(Val) + protein for shewanella MR-1 (aerobic growth) (rxn13742)
- Gln-tRNA(Gln) <=> tRNA(Gln) + L-Glutamine_biomass (rxn31124)
- Gln-tRNA(Gln) <=> tRNA(Gln) + C00064_biomass (rxn31616)